Organism: Homo sapiens

Steps in order:

1. Formation of MSH2:MSH3 Complex
MSH2 is homologous to the E. coli MutS gene and is involved in DNA mismatch repair. Repair is initiated with the activation of the MSH2:MSH3 complex.
Equation: 2 ADP + MSH3 + MSH2 -> MutSbeta:ADP
Location: nucleoplasm
Where:
  MutSbeta:ADP = complex of 2 ADP, MSH3, MSH2
Evidence (PubMed): 8128251
Follows, from another pathway: TP53 and AP-1 stimulate MSH2 expression
Followed by: step 2

2. MutSbeta binds insertion/deletion loop of 2 bases or more
MSH2:MSH3 (MutSbeta) binds preferentially to insertions and deletion loops (IDLs) of 2 bases or more (Palombo et al. 1996, Drummond et al. 1997, Genschel et al. 1998, Tian et al. 2009, Panigrahi et al. 2010, Kantelinen et al. 2010, Gupta et al. 2012). Unlike MSH2:MSH6 (MutSalpha), which binds the base of a mismatched nucleotide, MSH2:MSH3 binds 3 phosphates in the loop of unpaired nucleotides (Gupta et al. 2012). MSH2:MSH3 is localized at replication foci during S phase via an interaction between MSH3 and PCNA (Kleczkowska et al. 2001).
Equation: MutSbeta:ADP + DNA containing IDL of 2 or more bases -> MutSbeta:ADP:DNA containing IDL of 2 bases or more
Location: nucleoplasm
Where:
  MutSbeta:ADP:DNA containing IDL of 2 bases or more = complex of MutSbeta:ADP, DNA containing IDL of 2 or more bases
Evidence (PubMed): 11274057, 20571119, 9294177, 22179786, 9677427, 20160730, 19228687, 8805365
Followed by: step 3

3. MSH2:MSH3 exchanges ADP for ATP
After binding a mismatch, the MSH2:MSH3 (MutSbeta) heterodimer exchanges ADP for ATP, which changes the conformation of MSH2:MSH3 to a sliding clamp or molecular switch able to diffuse in one direction along duplex DNA (Gu et al. 1998, Zhang et al. 2005, and inferred from MSH2:MSH6).
Equation: MutSbeta:ADP:DNA containing IDL of 2 bases or more + 2 ATP -> 2 ADP + MutSbeta:ATP:DNA containing IDL of 2 bases or more
Location: nucleoplasm
Where:
  MutSbeta:ATP:DNA containing IDL of 2 bases or more = complex of MutSbeta:ATP, DNA containing IDL of 2 or more bases
  MutSbeta:ATP = complex of MSH3, MSH2, 2 ATP
Evidence (PubMed): 16143102, 9469823
Followed by: step 4

4. MutSbeta recruits MutLalpha to mismatch and interacts with PCNA
After being activated by an insertion/deletion loop (IDL), MSH2:MSH3 (MutSbeta) recruits MLH1:PMS2 (MutLalpha) (Iyer et al. 2010, Pluciennik et al. 2013) and interacts with PCNA (Iyer et al. 2010). As inferred from yeast, more than one molecule of MLH1:PMS2 may bind per molecule of MSH2:MSH3 (Hombauer et al. 2011). MLH1:PMS2 and PCNA compete for the same binding site on MSH2:MSH3 (Iyer et al. 2010). The interaction with PCNA determines which strand of DNA will serve as template and which strand will be repaired (Zhang et al. 2005, and inferred from MSH2:MSH6).
Equation: PCNA homotrimer + MLH1:PMS2 + MutSbeta:ATP:DNA containing IDL of 2 bases or more -> MutSbeta:MutSalpha:ATP:PCNA:DNA containing 1-2 base IDL
Location: nucleoplasm
Where:
  PCNA homotrimer = complex of 3 PCNA
  MLH1:PMS2 = complex of PMS2, MLH1
  MutSbeta:MutSalpha:ATP:PCNA:DNA containing 1-2 base IDL = complex of PCNA homotrimer, MutSbeta:ATP, DNA containing IDL of 2 or more bases, MLH1:PMS2
Evidence (PubMed): 11274057, 20154325, 22118461, 23840062
Followed by: step 5

5. MLH1:PMS2 makes single strand incision near insertion/deletion loop of 2 bases or more
The latent endonuclease activity of MLH1:PMS2 (MutLalpha) is activated by interaction with MSH2:MSH3 (MutSbeta) (Zhang et al. 2005, and inferred from activation of MLH1:PMS2 by MSH2:MSH6). MLH1:PMS2 makes a nick in the strand of DNA that will be repaired (Kadyrov et al. 2006).
Equation: MutSbeta:MutSalpha:ATP:PCNA:DNA containing 1-2 base IDL -> MutLalpha:MutSbeta:ATP:PCNA:DNA containing 1-2 base IDL and single strand incision
Location: nucleoplasm
Catalysed by: MutSbeta:MutSalpha:ATP:PCNA:DNA containing 1-2 base IDL, endonuclease activity (active unit: PMS2)
Where:
  MutLalpha:MutSbeta:ATP:PCNA:DNA containing 1-2 base IDL and single strand incision = complex of PCNA homotrimer, MutSbeta:ATP, MLH1:PMS2, DNA containing IDL greater than 1 base and single strand incision
Evidence (PubMed): 16873062, 16143102
Followed by: step 6

6. EXO1 interacts with MSH2:MSH3 (MutSbeta) and MLH1:PMS2 (MutLalpha)
EXO1 interacts with MSH2 and MLH1 (and therefore is presumed to interact with their respective heterodimers MSH2:MSH3 and MLH1:PMS2), forming a ternary complex with MLH1:PMS2 (Nielsen et al. 2004). EXO1 also interacts with PCNA in S phase (Nielsen et al. 2004, Zhang et al. 2005, Constantin et al. 2005, Knudsen et al. 2007, Liberti et al. 2011)
Equation: EXO1 + MutLalpha:MutSbeta:ATP:PCNA:DNA containing 1-2 base IDL and single strand incision -> EXO1:MutLalpha:MutSbeta:ATP:PCNA:DNA containing 1-2 base IDL and single strand incision
Location: nucleoplasm
Where:
  EXO1:MutLalpha:MutSbeta:ATP:PCNA:DNA containing 1-2 base IDL and single strand incision = complex of EXO1, PCNA homotrimer, MutSbeta:ATP, MLH1:PMS2, DNA containing IDL greater than 1 base and single strand incision
Evidence (PubMed): 17426132, 16188885, 20970388, 16143102, 14676842
Followed by: step 7

7. EXO1 interacting with MSH2:MSH3 excises DNA strand containing an insertion/deletion loop (IDL)
EXO1 exonucleolytically degrades the strand being repaired in a 5' to 3' direction (Zhang et al. 2005, Orans et al. 2011, and inferred from EXO1 activity with MSH2:MSH6) to create a single -stranded gap extending 90-170 nucleotides beyond the insertion/deletion loop (IDL) (Fang and Modrich 1993). MLH1:PMS2 limits the length of excisions by EXO1 (Zhang et al. 2005). EXO1 also forms a complex with PCNA during S phase (Liberti et al. 2011). RPA binds the resulting single-stranded DNA (Lin et al. 1998, Ramilo et al. 2002, Zhang et al. 2005, reviewed in Iftode et al. 1999).
Equation: RPA heterotrimer + EXO1:MutLalpha:MutSbeta:ATP:PCNA:DNA containing 1-2 base IDL and single strand incision -> RPA:DNA containing single strand gap
Location: nucleoplasm
Catalysed by: EXO1:MutLalpha:MutSbeta:ATP:PCNA:DNA containing 1-2 base IDL and single strand incision, 5'-3' exonuclease activity (active unit: EXO1)
Where:
  RPA heterotrimer = complex of RPA2, RPA1, RPA3
  RPA:DNA containing single strand gap = complex of RPA heterotrimer, DNA containing single strand gap 150-1000 bp
Evidence (PubMed): 8505312, 20970388, 9430682, 10473346, 16143102, 11884592, 21496642
Followed by: step 8

8. DNA polymerase delta polymerizes DNA across single stranded gap
DNA polymerase delta synthesizes DNA across a single-stranded gap during mismatch repair (Longley et al. 1997, Zhang et al. 2005, Constantin et al. 2005, reviewed in Prindle and Loeb 2012). RPA stimulates the activity of DNA polymerase delta (Dong et al. 1999). DNA polymerase delta does not displace strands during synthesis (Randahl et al. 1988).
Equation: RPA:DNA containing single strand gap + dGTP + dATP + TTP + dCTP -> RPA heterotrimer + DNA containing single strand nick (5' phosphate, 3' hydroxyl)
Location: nucleoplasm
Catalysed by: DNA Polymerase delta tetramer, DNA-directed DNA polymerase activity (EC 2.7.7.7)
Where:
  TTP = dTTP(4-)
  DNA Polymerase delta tetramer = complex of POLD2, POLD4, POLD3, POLD1
Evidence (PubMed): 9882630, 16188885, 23065663, 2842325, 16143102, 9099749
Follows, from another pathway: EXO1 interacting with MSH2:MSH6 excises single strand DNA containing a mismatch
Followed by: step 9

9. DNA ligase I ligates single stranded nick in double stranded DNA
LIG1 (DNA ligase I) catalyzes the formation of a phosphodiester bond between a 3' hydroxyl group and a 5' phosphate group to form an intact DNA strand (Bhat and Grossman 1986). ATP is hydrolyzed to AMP and pyrophosphate in a reaction mechanism that involves adenylylation of a lysine residue of the enzyme, transfer of the adenylyl group to the 5' phosphate of DNA, and nick sealing by nucleophilic attack of the 3' hydroxyl group on the adenylylated 5' phosphate (Taylor et al. 2011, reviewed in Tomkinson et al. 2006). RPA stimulates the activity of LIG1 about 15-fold (Ranalli et al. 2002). LIG1 is recruited to repair sites by interaction with PCNA (Mortusewicz et al. 2006). Ligation is the final step in mismatch repair (Zhang et al. 2005, Constantin et al. 2005).
Equation: ATP + DNA containing single strand nick (5' phosphate, 3' hydroxyl) -> PPi + AMP + Repaired double-stranded DNA
Location: nucleoplasm
Catalysed by: LIG1, DNA ligase activity (EC 6.5.1)
Evidence (PubMed): 16188885, 16855289, 3004351, 11698410, 16143102, 21561855, 16464020

Genes (14): EXO1, LIG1, MLH1, MSH2, MSH3, PCNA, PMS2, POLD1, POLD2, POLD3, POLD4, RPA1, RPA2, RPA3

These steps make up the pathway: Mismatch repair (MMR) directed by MSH2:MSH3 (MutSbeta)
Reactome R-HSA-5358606; GO: mismatch repair (GO:0006298)

Part of: MMR

MSH2:MSH3 (MutSbeta) binds unpaired loops of 2 or more nucleotides (Palombo et al. 1996, Genschel et al. 1998). Human cells contain about 6-fold more MSH2:MSH6 than MSH2:MSH3 (MutSbeta) and an imbalance in the ratio can cause a mutator phenotype (Drummond et al. 1997, Marra et al. 1998). Binding of the mismatch activates MSH2:MSH3 to exchange ADP for ATP, adopt the conformation to allow movement along the DNA, and interact with downstream effectors PCNA, MLH1:PMS2 and EXO1. The interaction with PCNA initiates excision of the recently replicated strand. MLH1:PMS2 makes a nick that is enlarged to a gap of hundreds of nucleotides by EXO1. DNA is polymerized across the gap by DNA polymerase delta and the remaining nick is sealed by DNA ligase I.
Evidence (PubMed): 11920679, 9294177, 9677427, 8805365, 9671718